MNXR194167: reaction in the MetaNetX namespace

Reaction: 2 Fe(II)-[cytochrome b5] (MNXM1090125) + N-(hexanoyl)sphing-4-enine (MNXM1370614) + O2 (MNXM735438) = 2 Fe(III)-[cytochrome b5] (MNXM1090126) + N-hexanoyl-sphinga-4E,14Z-dienine (MNXM1114804) + 2 H2O (WATER)
Not balanced or not checked.
Compounds:
- Fe(II)-[cytochrome b5] (MNXM1090125; rheaG:10438)
- N-(hexanoyl)sphing-4-enine (MNXM1370614; chebi:63867), C24H47NO3, charge 0, SMILES CCCCCCCCCCCCC/C=C/[C@@H](O)[C@H](CO)NC(=O)CCCCC
- O2 (MNXM735438; chebi:15379), O2, charge 0, SMILES O=O
- Fe(III)-[cytochrome b5] (MNXM1090126; rheaG:10439)
- N-hexanoyl-sphinga-4E,14Z-dienine (MNXM1114804; chebi:149631), C24H45NO3, charge 0, SMILES CCC/C=C\CCCCCCCC/C=C/[C@@H](O)[C@H](CO)NC(=O)CCCCC
- H2O (WATER; mnx:WATER), H2O, charge 0, SMILES [H]O[H]

The same reaction in each source database:
- Rhea 63940: N-(hexanoyl)sphing-4-enine + 2 Fe(II)-[cytochrome b5] + O2 + 2 H(+) = N-hexanoyl-sphinga-4E,14Z-dienine + 2 Fe(III)-[cytochrome b5] + 2 H2O
